epothilone A
Danio rerio, Comparative Toxicogenomics Database, MeSH C093787

Effects on cell and tissue processes:
- [1-Methyl-4-phenyl-1,2,3,6-tetrahydropyridine affects lactone metabolic process] which results in increased abundance of epothilone A, in Embryo, Nonmammalian (PMID 38925209)
- nicotinamide-beta-riboside inhibits the reaction [[1-Methyl-4-phenyl-1,2,3,6-tetrahydropyridine affects lactone metabolic process] which results in increased abundance of epothilone A], in Embryo, Nonmammalian (PMID 38925209)
